MNXR129600: ceramidase

Reaction: (9Z)-octadecenoate (MNXM1364393) + sphing-4-enine (MNXM1364420) + H(+) (MNXM1) = N-Oleoyl-D-sphingosine (MNXM164959) + H2O (WATER)
Mass and charge balanced.
EC numbers: 3.5.1.23 (ceramidase)

The same reaction in each source database:
- SABIO-RK 10305: H2O + N-Oleoyl-D-sphingosine = Oleate + Sphingosine
